MNXR119902: GDP-manno-heptose 4,6-dehydratase

Reaction: GDP-4-keto-6-deoxy-D-lyxo-heptose (MNXM1100546) + H2O (WATER) = 2 H(+) (MNXM1) + GDP-D-glycero-alpha-D-manno-heptose (MNXM5166)
Mass and charge balanced.
Compounds:
- GDP-4-keto-6-deoxy-D-lyxo-heptose (MNXM1100546; keggC:C17280), C17H25N5O16P2, charge 0, SMILES NC1=NC2=C(N=CN2[C@@H]2O[C@H](COP(=O)(O)OP(=O)(O)O[C@H]3O[C@H](CCO)C(=O)[C@H](O)[C@@H]3O)[C@@H](O)[C@H]2O)C(=O)N1
- H2O (WATER; mnx:WATER), H2O, charge 0, SMILES [H]O[H]
- H(+) (MNXM1; mnx:PROTON), H, charge 1, SMILES [H+]
- GDP-D-glycero-alpha-D-manno-heptose (MNXM5166; chebi:59971), C17H25N5O17P2, charge -2, SMILES NC1=NC2=C(N=CN2[C@@H]2O[C@H](COP(=O)([O-])OP(=O)([O-])O[C@H]3O[C@H]([C@H](O)CO)[C@@H](O)[C@H](O)[C@@H]3O)[C@@H](O)[C@H]2O)C(=O)N1
EC numbers: 4.2.1

The same reaction in each source database:
- MetaCyc RXN-16160 (GDP-manno-heptose 4,6-dehydratase): GDP-D-glycero-alpha-D-manno-heptose => GDP-4-dehydro-6-deoxy-alpha-D-lyxo-heptose + H2O
- ModelSEED rxn45682 (GDP-manno-heptose 4,6-dehydratase): GDP-D-glycero-alpha-D-manno-heptose = H2O + GDP-4-oxo,6-deoxy-D-lyxo-heptose
